adenine salvage (MetaCyc pathway)

3 reactions in ModelSEED biochemistry, ordered through shared intermediates.

1. PPi + AMP <=> PRPP + Adenine
  AMP:diphosphate phospho-D-ribosyltransferase, rxn00139; EC 2.4.2.7, 2.4.2.8; dG'0 3.4 +/- 0.7 kcal/mol (openTECR)
2. H2O + H+ + Adenine => NH3 + HYXN
  Adenine aminohydrolase, rxn00926; EC 3.5.4.2; dG'0 -5.6 +/- 0.4 kcal/mol (eQuilibrator)
3. PPi + IMP <=> PRPP + HYXN
  IMP:diphosphate phospho-D-ribosyltransferase, rxn00836; EC 2.4.2.8; dG'0 7.4 +/- 0.3 kcal/mol (openTECR)

Classes: Adenine and Adenosine Salvage; Purine Nucleotide Salvage; Purine Nucleotide Biosynthesis; Nucleoside and Nucleotide Biosynthesis